SNORD38B (Homo sapiens): relations recorded in Comparative Toxicogenomics Database

SNORD38B is affected by (-)-epigallocatechin 3-gallate [PMID 22079256]; Resveratrol [PMID 23557933]; benzo[a]pyrene [PMID 27901495]; potassium chromate [PMID 22079256].